SYNCRIP: innate immunity interactions
Curated in InnateDB. Organism: Homo sapiens.

CSF2 interacts with SYNCRIP (physical association; CSF2 rna). affinity chromatography technology, epithelial cell, cervical cancer cell line, PMID 12565831
Complex of 4 interactors (physical association). mass spectrometry studies of complexes, monocyte, histiocytic lymphoma cell, PMID 15479637
EED interacts with SYNCRIP (physical association). anti bait coimmunoprecipitation, epithelial cell, prostate gland, PMID 24457600; affinity chromatography technology, PMID 24457600
LGALS3 interacts with SYNCRIP (physical association). coimmunoprecipitation, colorectal cancer cell line, PMID 19137262
RNF2 interacts with SYNCRIP (physical association). anti bait coimmunoprecipitation, epithelial cell, prostate gland, PMID 24457600; affinity chromatography technology, PMID 24457600